Automatic matches of the figure's words to Homo sapiens gene names (unchecked): NLK, NOTUM, APC, SMAD4, SOST, SMAD3, BAMBI, CAT, INVS, RYK, SIAH1, ROCK2

Caption: Wnt signaling pathway. The identified genes SOST, Gro/TLE, and NFAT are highlighted
Paper: Analyzing aberrant DNA methylation in Colorectal cancer uncovered intangible heterogeneity of gene effects in the survival time of patients. Saeedeh Hajebi Khaniki, et al. Res Sq. 2023 May 29;NA(NA). PMC10312929, F8
Pathway figure: Wnt signaling pathway
